# dystrophia myotonica-protein kinase
KEGG ortholog K08788
Symbol: DMPK
EC: 2.7.11.1

Diseases:
* Myotonic dystrophy (H00568)

Functional classification:
* KEGG Orthology (KO) > Brite Hierarchies > Protein families: metabolism > Protein kinases
* Enzymes > 2. Transferases > 2.7  Transferring phosphorus-containing groups > 2.7.11  Protein-serine/threonine kinases > 2.7.11.1  non-specific serine/threonine protein kinase
* Protein kinases > Serine/threonine kinases: AGC group > DMPK family [OT]

Genes in model organisms:
* Homo sapiens (human): DMPK
* Mus musculus (house mouse): Dmpk
* Rattus norvegicus (rat): Dmpk
* Danio rerio (zebrafish): dmpk

References:
* Shaw DJ et al. Genomic organization and transcriptional units at the myotonic dystrophy locus. Genomics 18:673-9 (1993) PMID:7905855
* Bush EW et al. Myotonic dystrophy protein kinase domains mediate localization, oligomerization, novel catalytic activity, and autoinhibition. Biochemistry 39:8480-90 (2000) doi:10.1021/bi992142f
